Organism: Homo sapiens
Source: CollecTRI2
Regulator class: candidate transcription cofactor
Content: signed links from curated resources and from text mining of abstracts (ExTRI2); counts in brackets are statements of an increase or a decrease

Activated targets (11):
- AURKA (aurora kinase A): ExTRI2; PMID 20404087
- CCNA2 (cyclin A2): ExTRI2 (2 up, 0 down); PMID 17563750, 24475316
- CCNB1 (cyclin B1): ExTRI2; PMID 19252525
- CCSAP (centriole, cilia and spindle associated protein): ExTRI2 (2 up, 0 down); PMID 31420851
- CDC6 (cell division cycle 6): ExTRI2 (2 up, 0 down); PMID 20101237
- CDK1 (cyclin dependent kinase 1): ExTRI2; PMID 17563750, 17098733
- KIF20A (kinesin family member 20A): ExTRI2; PMID 20404087
- MORF4 (mortality factor 4 (pseudogene)): ExTRI2 (2 up, 0 down); PMID 25535275, 20118252
- MYBL2 (MYB proto-oncogene like 2): ExTRI2 (2 up, 0 down); PMID 17098733, 20101237
- PLK1 (polo like kinase 1): ExTRI2; PMID 20404087
- SRC (SRC proto-oncogene, non-receptor tyrosine kinase): ExTRI2 (2 up, 0 down); PMID 25535275, 20118252

Repressed targets (3):
- BUB1B (BUB1 mitotic checkpoint serine/threonine kinase B): ExTRI2 (1 up, 1 down); PMID 20101237
- CDKN1A (cyclin dependent kinase inhibitor 1A): ExTRI2 (0 up, 2 down); PMID 21860417, 21480327
- CDKN2A (cyclin dependent kinase inhibitor 2A): ExTRI2 (0 up, 5 down); PMID 20101237, 21860417

Regulator: LIN9 (lin-9 DREAM MuvB core complex component)
